Vitamin B12-binding protein (btuF, b0158, UniProt P37028)

Organism: Escherichia coli K-12 MG1655
Location: Periplasm
General function: Involved in binding
Specific function: Part of the ABC transporter complex BtuCDF involved in vitamin B12 import. Binds vitamin B12 and delivers it to the periplasmic surface of BtuC

Pathways
adenosylcobalamin salvage from cobinamide (PW001884)

Reactions
Cobinamide + Adenosine triphosphate + Water => Adenosine diphosphate + Phosphate + Hydrogen ion + Cobinamide + ADP
Cyanocobalamin + Adenosine triphosphate + Water => Adenosine diphosphate + Phosphate + Hydrogen ion + Cyanocobalamin + ADP

Metabolites
Adenosine triphosphate; Adenosylcobalamin; ADP; Cob(I)alamin; Cobinamide; Cyanocobalamin; Hydrogen ion; Phosphate; Water

Gene Ontology
Function: cation transmembrane transporter activity; di-, tri-valent inorganic cation transmembrane transporter activity; inorganic cation transmembrane transporter activity; ion transmembrane transporter activity; iron ion transmembrane transporter activity; substrate-specific transmembrane transporter activity; transmembrane transporter activity; transporter activity
Process: cation transport; establishment of localization; high-affinity iron ion transport; ion transport; iron ion transmembrane transport; iron ion transport; metal ion transport; transition metal ion transport; transport

References
PMID 9278503, PMID 12475936, PMID 11790740, PMID 8202364, PMID 16738553, PMID 12468528